A human disease entry

Genes:
RHAG (Rh associated glycoprotein)

This disease is Rh-null hemolytic anemia (RHN).
KEGG disease H01214
Also called: Rh-deficiency syndrome
Category: Hematologic disease

Rh (Rhesus) null hemolytic anemia (RHN) is a rare autosomal recessive disorder characterized by an absence of Rh antigens and a varying degree of hemolytic anemia and spherostomatocytosis. The Rh protein family comprises Rh50 glycoprotein and Rh30 polypeptides, which form a complex essential for Rh antigen expression and erythrocyte membrane integrity. It is reported that RHN is caused by mutations of RHAG that encodes Rh50 glycoprotein.

Classification:
Human diseases in ICD-11 classification > 03 Diseases of the blood or blood-forming organs > Anaemias or other erythrocyte disorders > Haemolytic anaemias > Congenital haemolytic anaemia > 3A10  Hereditary haemolytic anaemia

Cross-references:
ICD-11: 3A10.Y
ICD-10: D58.8
OMIM: 268150

References:
Huang CH et al. Molecular basis for Rh(null) syndrome: identification of three new missense mutations in the Rh50 glycoprotein gene.
Huang CH. The human Rh50 glycoprotein gene. Structural organization and associated splicing defect resulting in Rh(null) disease. J Biol Chem 273:2207-13 (1998) PMID:9442063
